MonD, Cytochrome P450 (MITE MITE0000400; uniprot UPI000005D0CA, genpept AAO65808.1)

Organism: Streptomyces cinnamonensis
Cluster: monensin (MIBiG BGC0000100)
Cofactors: Heme, Fe
Monensin hydroxylase

Reaction 1: hydroxylation. The preferred order of events in monensin biosynthesis is hydroxylation at C-26 catalysed by MonD, followed by O-methylation at the hydroxy group at C-3 catalysed by MonE
  *C(=O)C(C)C(O)C(C)C1OC2(CCC(C)(C3CCC(CC)(C4OC(C5OC(C)(O)C(C)CC5C)CC4C)O3)O2)CC(O)C1C => *C(=O)C(C)C(O)C(C)C1OC2(CCC(C)(C3CCC(CC)(C4OC(C5OC(O)(CO)C(C)CC5C)CC4C)O3)O2)CC(O)C1C (MonD catalyzes hydroxylation at C-26 of dehydroxydemethylmonensin to produce intermediate demethylmonensin) [intermediate]
  reaction SMARTS: [#6:1]-[#6:2]-[#6:3]1(-[#6:30]2-[#6:34](-[#6:35])-[#6:33]-[#6:32](-[#6:36]3-[#6:44](-[#6:45])-[#6:43]-[#6:41](-[#6:42])-[#6:38](-[#6:40])(-[#8:39])-[#8:37]-3)-[#8:31]-2)-[#8:7]-[#6:6](-[#6:8]2(-[#8:29]-[#6:12]3(-[#8:19]-[#6:18](-[#6:20](-[#6:22](-[#6:24](-[#6:26](=[#8:28])-[*])-[#6:25])-[#8:23])-[#6:21])-[#6:16](-[#6:17])-[#6:14](-[#8:15])-[#6:13]-3)-[#6:11]-[#6:10]-2)-[#6:9])-[#6:5]-[#6:4]-1>>[#6:1]-[#6:2]-[#6:3]1(-[#6:30]2-[#6:34](-[#6:35])-[#6:33]-[#6:32](-[#6:36]3-[#6:44](-[#6:45])-[#6:43]-[#6:41](-[#6:42])-[#6:38](-[#6:40]-[#8])(-[#8:39])-[#8:37]-3)-[#8:31]-2)-[#8:7]-[#6:6](-[#6:8]2(-[#8:29]-[#6:12]3(-[#8:19]-[#6:18](-[#6:20](-[#6:22](-[#6:24](-[#6:26](=[#8:28])-[*])-[#6:25])-[#8:23])-[#6:21])-[#6:16](-[#6:17])-[#6:14](-[#8:15])-[#6:13]-3)-[#6:11]-[#6:10]-2)-[#6:9])-[#6:5]-[#6:4]-1
  evidence: Inference from genomic data and chemical structure; doi:10.1046/j.1365-2958.2003.03571.x, doi:10.3762/bjoc.10.34

References: doi:10.1046/j.1365-2958.2003.03571.x, doi:10.3762/bjoc.10.34